Adenine and hypoxanthine salvage pathway
Source: PANTHER, through Pathway Commons. Organism: Homo sapiens.
Genes (6): ADA, APRT, HPRT1, PNP, PRTFDC1, XDH
Small molecules (14): 2'-deoxyinosine; 2-deoxyribose 1-phosphate; 5-O-phosphono-alpha-D-ribofuranosyl diphosphate; 7,9-dihydro-1H-purine-2,6,8(3H)-trione; 9H-xanthine; IMP; adenine; adenosine; adenosine 5'-monophosphate; alpha-D-ribose 1-phosphate; ammonia; hypoxanthine; inosine; phosphate(3-)
The pairs below are inferred automatically from reactions and complexes. Any citations are for those, not for the pair itself.

Binary relations derived from the pathway's reactions:
ADA catalyses a step that precedes the step catalysed by PNP [PMID 114517, 1384322, 2104852, 3029074, 3182793, 6087295 and 7 more].
PNP catalyses a step that precedes the step catalysed by ADA [PMID 6087295, 9305963, 12381379, 15016824]; APRT [PMID 6087295, 9305963, 14674717, 15196008]; HPRT1 [PMID 114517, 3008106, 6087295, 6093778, 6853490, 9132023 and 3 more]; PRTFDC1; XDH [PMID 114517, 2104852, 2610112, 3029074, 6094556, 6771276 and 4 more].
Each of ammonia, 2'-deoxyinosine is consumed under control of ADA.
Each of alpha-D-ribose 1-phosphate, 2-deoxyribose 1-phosphate is consumed under control of PNP.
adenosine is consumed under control of ADA [PMID 2166947, 2783588, 3182793, 6947796, 12381379, 15016824 and 2 more].
adenine is consumed under control of APRT [PMID 457664, 865583, 1746557, 3343350, 7056730, 7915931 and 4 more]; PNP [PMID 6087295, 9305963].
5-O-phosphono-alpha-D-ribofuranosyl diphosphate is consumed under control of APRT, HPRT1, PRTFDC1.
hypoxanthine is consumed under control of HPRT1 [PMID 1282899, 2738157, 3008106, 6093778, 6300847, 6853490 and 3 more]; PNP [PMID 6087295, 9305963, 14706628]; PRTFDC1; XDH [PMID 2610112, 7929072, 8670112, 17301077, 18538891, 18538892 and 1 more].
inosine is consumed under control of PNP [PMID 114517, 1384322, 2104852, 3029074, 6087295, 6771276 and 2 more].
9H-xanthine is consumed under control of XDH [PMID 6094556, 8670112, 12637268, 17301077, 23203137].
phosphate(3-) is consumed under control of PNP [PMID 2737800, 24107682].
alpha-D-ribose 1-phosphate is used to produce adenosine.
adenosine is used to produce ammonia [PMID 15926889, 20147294]; inosine [PMID 3182793, 12381379, 15016824, 15926889, 20147294].
adenine is used to produce adenosine 5'-monophosphate [PMID 692402, 6778226, 14674717, 15196008]; adenosine [PMID 6087295, 9305963].
5-O-phosphono-alpha-D-ribofuranosyl diphosphate is used to produce IMP, adenosine 5'-monophosphate.
hypoxanthine is used to produce IMP; 9H-xanthine [PMID 1643670, 2713424, 3010873, 8248161, 8343533, 8670112 and 5 more]; 2'-deoxyinosine [PMID 2104852, 3029074, 6087295, 6771276, 9305963, 14706628].
inosine is used to produce IMP, alpha-D-ribose 1-phosphate; hypoxanthine [PMID 2104852, 3029074, 6087295, 6771276, 9305963, 14706628].
9H-xanthine is used to produce 7,9-dihydro-1H-purine-2,6,8(3H)-trione [PMID 1643670, 8343533, 8670112, 11246119, 12632927, 12637268 and 5 more].
phosphate(3-) is used to produce 2-deoxyribose 1-phosphate, adenine, alpha-D-ribose 1-phosphate, hypoxanthine.
2-deoxyribose 1-phosphate is used to produce 2'-deoxyinosine.
ADA controls production of ammonia; inosine [PMID 3182793, 6947796, 12381379, 15016824, 16221767].
APRT controls production of adenosine 5'-monophosphate [PMID 14674717, 15196008].
Each of HPRT1, PRTFDC1 controls production of IMP.
PNP controls production of 2-deoxyribose 1-phosphate, alpha-D-ribose 1-phosphate; adenine, adenosine [PMID 6087295, 9305963]; hypoxanthine [PMID 114517, 2104852, 3029074, 6087295, 6771276, 9305963 and 2 more]; 2'-deoxyinosine [PMID 6087295, 9305963, 14706628].
XDH controls production of 9H-xanthine [PMID 2610112, 8670112, 17301077, 18538891, 18538892, 23203137]; 7,9-dihydro-1H-purine-2,6,8(3H)-trione [PMID 6094556, 8670112, 9091892, 12637268, 17301077, 19158351 and 2 more].
ammonia reacts with 2'-deoxyinosine.
alpha-D-ribose 1-phosphate reacts with adenine.
adenine reacts with 5-O-phosphono-alpha-D-ribofuranosyl diphosphate.
5-O-phosphono-alpha-D-ribofuranosyl diphosphate reacts with hypoxanthine.
hypoxanthine reacts with 2-deoxyribose 1-phosphate.
inosine reacts with phosphate(3-).